Reaction: H(+) (MNXM1) + NADPH (MNXM738702) + 2,4,7,10,13,16,19-Docosaheptenoyl Coenzyme A (MNXM744691) = NADP(+) (MNXM5) + 3,7,10,13,16,19-Docosahexenoyl Coenzyme A (MNXM744693)
Mass and charge balanced.

The same reaction in each source database:
- BiGG: Nicotinamide adenine dinucleotide phosphate + 3,7,10,13,16,19-Docosahexenoyl Coenzyme A = H+ + Nicotinamide adenine dinucleotide phosphate - reduced + 2,4,7,10,13,16,19-Docosaheptenoyl Coenzyme A

Names: Fatty Acid Beta Oxidation (C22:7->C22:6), Mitochondrial

Source identifiers: BiGG FAOXC227C226m
MetaNetX MNXR157395
